5 reactions in ModelSEED biochemistry, ordered through shared intermediates.

1. ATP + L-Aspartate + O-ureidohomoserine <=> PPi + AMP + H+ + canavaninosuccinate
  RXN-10.c, rxn20795; EC 6.3.4.5
2. canavaninosuccinate <=> Fumarate + Canavanine
  RXN-22.c, rxn23778; EC 4.3.2.1
3. 3 H+ + Canaline => NH3 + L-Homoserine
  RXN-25.c, rxn23792
4. NH3 + L-Homoserine + Acceptor <=> H+ + Canaline + Donor-H2
  unnamed reaction, rxn43765
5. Carbamoylphosphate + Canaline => Phosphate + O-ureidohomoserine
  RXN-9.c, rxn25283; EC 2.1.3.3

These steps belong to the MetaCyc pathway canavanine biosynthesis.
Classes: Non protein Amino Acid Biosynthesis; Nitrogen-Containing Secondary Compound Biosynthesis; Secondary Metabolite Biosynthesis